Slc9a1 (MGI:MGI:102462)
Organism: Mus musculus
Type: Gene Ontology causal activity model

Annotated activities:
- Slc9a1 acts causally upstream of or within embryo development [PMID 23677982]
- Slc9a1 acts causally upstream of or within response to acidic pH [PMID 10673550]
- Slc9a1 acts causally upstream of or within sodium ion transport [PMID 10666043]
- Slc9a1 acts causally upstream of or within cardiac muscle cell differentiation (results in acquisition of features of embryonic stem cell) [PMID 19011045]
- Slc9a1 acts causally upstream of or within regulation of pH [PMID 10666043]
- Slc9a1 has sodium:proton antiporter activity [PMID 10666043]
Other statements:
- Slc9a1 (located in apical plasma membrane) [PMID 21705333]
- Slc9a1 (located in basolateral plasma membrane) [PMID 10666043]
- Slc9a1 (located in membrane) [PMID 12619893]